# Memantine Predicted Metabolism Pathway new (PW176090)

Organism: Homo sapiens
Category: Metabolic

## Description
Metabolites of Memantine are predicted with biotransformer.

## Proteins
Cytochrome P450 3A4 (CYP3A4, P08684)

## Compounds and other labels in the diagram
Liver; Memantine

## References
PMID 35536252